dcp
Escherichia coli K-12 MG1655, RegulonDB 14.5

Location: 1625335-1627380, reverse strand
Promoter sequences: the transcription start is the capital letter

Genes in order:
1. dcp (b1538): peptidyl-dipeptidase Dcp

Transcription units:
- dcp; activated by Nac. Weak evidence, PMID 24272778.
